# KAT2B
Organism: Homo sapiens
Identifier: Q92831
Protein name: Histone acetyltransferase KAT2B

Regulation collected from pathway and interaction resources:
KAT2B (Histone acetyltransferase KAT2B) acts on KAT2B [HINT, HPRD, HPRD-phos, Lit-BM-17, NetPath; PMID 10490106, 10545121, 10779504, 10891493, 12888487, 19188449, 22328728, 22464331, 24423233, 26731131, 27994766, 28002667, 29301498, 29746960, 30998845, 11058129, 14500836]
TP53 (Cellular tumor antigen p53) activates KAT2B [BioGRID, HINT, HPRD, Lit-BM-17, SPIKE, Wang; PMID 20589832, 10490106, 10891493, 12068014, 12501250, 14614455, 15965232, 16959611, 17189186, 19680552, 9744860, 9891054, 16537920, 16678111, 17977830, 17145710]
CDK2 (Cyclin-dependent kinase 2) acts on KAT2B [ACSN, HINT; PMID 11980909, 15123636, 15133492, 15558010, 15840440, 16123593, 16135794, 16213134, 9556498, 9736735, 19483727, 19773423]
CCNA2 (Cyclin-A2) acts on KAT2B [ACSN; PMID 11980909, 15123636, 15133492, 15558010, 15840440, 16123593, 16135794, 16213134, 9556498, 9736735]
CREBBP (Histone lysine acetyltransferase CREBBP) activates KAT2B [CA1, Cui2007, HINT, HPRD, IntAct, Lit-BM-17, SPIKE, Wang; PMID 8945521, 11864601, 8684459, 9267036, 9445475, 9687513, 9687573]
MDM2 (E3 ubiquitin-protein ligase Mdm2) inhibits KAT2B [HINT, HPRD, SIGNOR, Wang; PMID 12068014, 14769800, 21060154, 21209460, 28286521, 32404984]
ATR (Serine/threonine-protein kinase ATR) acts on KAT2B [ACSN, PhosphoSite, Sparser; PMID 15140942, 15494392, 15838517, 32966758]
SIRT2 (NAD-dependent protein deacetylase sirtuin-2) inhibits KAT2B [HPRD, SIGNOR, SPIKE; PMID 12887892, 17145710]
HMGN1 (Non-histone chromosomal protein HMG-14) activates KAT2B [SPIKE; PMID 16096646]
NR3C1 (Glucocorticoid receptor) activates KAT2B [SIGNOR; PMID 32917954]
Signalling regulators without a cited paper, each activates KAT2B: MAPK14 [Wang]
TP53 (Cellular tumor antigen p53) induces transcription of KAT2B [DoRothEA-A, ExTRI, HTRI, HTRIdb, PAZAR, DoRothEA confidence A; PMID 14614455, 15153330, 17293853, 17611664, 18945670, 20094059, 9266967]
AR (Androgen receptor) induces transcription of KAT2B [ExTRI, HTRIdb; PMID 11328859, 18945670, 23095762, 20610535]
TP73 (Tumor protein p73) induces transcription of KAT2B [ExTRI, HTRIdb; PMID 14614455, 21245298]
ESR1 (Estrogen receptor) induces transcription of KAT2B [ExTRI, PAZAR, RegNetwork, TRED, DoRothEA confidence A; PMID 18089809]
FOXP3 (Forkhead box protein P3) regulates transcription of KAT2B [HTRIdb; PMID 20554955]
hsa-miR-106b targets the mRNA of KAT2B [miR2Disease, miRTarBase; PMID 18728182]
hsa-miR-17-5p targets the mRNA of KAT2B [miRTarBase; PMID 23095762]
hsa-miR-181a-5p targets the mRNA of KAT2B [miR2Disease, miRTarBase; PMID 18728182]
hsa-miR-181b-5p targets the mRNA of KAT2B [miR2Disease, miRTarBase; PMID 18728182]
hsa-miR-25-3p targets the mRNA of KAT2B [miR2Disease, miRTarBase; PMID 18728182]
hsa-miR-32-5p targets the mRNA of KAT2B [miR2Disease, miRTarBase; PMID 18728182]
hsa-miR-93 targets the mRNA of KAT2B [miR2Disease, miRTarBase; PMID 18728182]
Phosphorylation at Ser264 by ATR [PhosphoSite, Sparser; PMID 32966758]
Acetylation at Lys416 by KAT2B [HPRD; PMID 12888487]
Acetylation at Lys428 by KAT2B [HPRD; PMID 12888487]
Acetylation at Lys430 by KAT2B [HPRD; PMID 12888487]
Acetylation at Lys441 by KAT2B [HPRD; PMID 12888487]
Acetylation at Lys442 by KAT2B [HPRD; PMID 12888487]
Binding partners, no direction known: CCND1 [BioGRID, HINT, HPRD; PMID 10318892, 11328859]; CTBP1 [HINT, HPRD; PMID 15834423, 9824164]; E2F1 [HINT, Wang; PMID 19188449, 24502362]; GATAD2A [HPRD, SPIKE; PMID 16415179, 17145710]; GATAD2B [HPRD, SPIKE; PMID 16415179, 17145710]; H2AC4 [BioGRID, HINT; PMID 12813456, 10891493, 11830591]; HIF1A [HINT, SPIKE; PMID 16543236, 22908229, 17145710]; NCOA1 [HINT, HPRD, Lit-BM-17; PMID 9223281, 9296499, 9445475]; NCOA3 [HINT, HPRD, Wang; PMID 9346901, 9445475, 9267036]; NCOA4 [HPRD, SPIKE; PMID 9892017, 16713569]; NOTCH3 [CancerCellMap, Cui2007, HPRD, NetPath, SPIKE, Wang; PMID 11404076]; NR4A1 [HPRD, SPIKE; PMID 12082103, 16713569]; RARA [HPRD, SPIKE, Wang; PMID 9445475, 14581481]; SATB1 [HINT, HPRD; PMID 16630892, 22328728]; SMAD1 [Cui2007, HPRD, NetPath, SPIKE, Wang; PMID 14500836]; TCF3 [HINT, HPRD; PMID 12435739, 15507449]; TWIST1 [HINT, HPRD, SPIKE; PMID 10025406, 18504427]

Intercellular roles and location: intracellular, receptor
NetPath pathways: Androgen receptor (AR); Notch; Transforming growth factor beta (TGF-beta) receptor